3-chlorocatechol degradation in Pseudomonas knackmussii (strain DSM 6978 / CCUG 54928 / LMG 23759 / B13)

Class: Aromatic compound metabolism

Member: Carboxymethylenebutenolidase, gene clcD, UniProt P0A115, EC 3.1.1.45
  2-(5-oxo-2,5-dihydrofuran-2-ylidene)acetate + H2O = 4-oxohex-2-enedioate + H(+) [RHEA:12372] PMID:2380986
  Evidence for the pathway: experimental (PMID:2380986)
Member: Maleylacetate reductase, gene clcE, UniProt O30847, EC 1.3.1.32
  3-oxoadipate + NAD(+) = maleylacetate + NADH + H(+) [RHEA:16981]
  3-oxoadipate + NADP(+) = maleylacetate + NADPH + H(+) [RHEA:16985]
